Reaction: UDPglucuronate + Scopoletin <-> UDP + Scopoletin O-glucuronide (SABIO-RK)
MetaNetX Reaction: MNXR133622

Homo sapiens: glucuronosyltransferase (EC 2.4.1.17), UGT1A9 (O60656). Source: Expression and characterization of recombinant human UDP-glucuronosyltransferases (UGTs). UGT1A9 is more resistant to detergent inhibition than other UGTs and was purified as an active dimeric enzyme (PMID 12435745).
  Scopoletin + UDPglucuronate => UDP + Scopoletin O-glucuronide; tissue liver; activated by Phospholipid; rate law Michaelis-Menten; recombinant; pH 7.4, 37 °C; Km(Scopoletin) 0.00079 ± 6.9e-05 M, concentration(Scopoletin) 0 to 0.002 M, concentration(UDPglucuronate) 0.0025 M, concentration(Phospholipid) 1 mg/ml, concentration(unknown compound) 0.0005 mg/ml
  UDPglucuronate + Scopoletin => Scopoletin O-glucuronide + UDP; tissue liver; rate law Michaelis-Menten; recombinant; pH 7.4, 37 °C; concentration(unknown compound) 0.1 mg/ml, concentration(Scopoletin) 0 to 0.004 M, concentration(UDPglucuronate) 0.0025 M, Km(Scopoletin) 6.1e-05 ± 1.8e-05 M
  UDPglucuronate + Scopoletin => Scopoletin O-glucuronide + UDP; tissue liver; activated by Phospholipid; rate law Michaelis-Menten; recombinant; pH 7.4, 37 °C; Km(UDPglucuronate) 0.000704 ± 4.7e-05 M, concentration(unknown compound) 0.0005 mg/ml, concentration(UDPglucuronate) 0 to 0.0025 M, concentration(Phospholipid) 1 mg/ml, concentration(Scopoletin) 0.002 M
  Scopoletin + UDPglucuronate => Scopoletin O-glucuronide + UDP; tissue liver; activated by Phospholipid; rate law Michaelis-Menten; recombinant; pH 7.4, 37 °C; concentration(Phospholipid) 1 mg/ml, concentration(unknown compound) 0.1 mg/ml, concentration(Scopoletin) 0.002 M, Km(UDPglucuronate) 0.000229 ± 5.2e-05 M, concentration(UDPglucuronate) 0 to 0.005 M
Homo sapiens: glucuronosyltransferase (EC 2.4.1.17), UGT1A9 (O60656). Source: The human UDP-glucuronosyltransferase: identification of key residues within the nucleotide-sugar binding site (PMID 17578897).
  Scopoletin + UDPglucuronate => UDP + Scopoletin O-glucuronide; tissue liver; rate law Michaelis-Menten; recombinant; pH 7.4, 37 °C; concentration(Scopoletin) 2.5e-05 to 0.004 M, concentration(UDPglucuronate) 0.02 M, Km(Scopoletin) 8e-05 ± 1e-05 M, Vmax 1.117e-08 ± 5e-10 mol s^-1 g^-1, concentration(unknown compound) 0.036 to 1 mg/ml
  UDPglucuronate + Scopoletin => Scopoletin O-glucuronide + UDP; tissue liver
  UDPglucuronate + Scopoletin => Scopoletin O-glucuronide + UDP; tissue liver; rate law Michaelis-Menten; recombinant; pH 7.4, 37 °C; Vmax 1.617e-08 ± 6.667e-10 mol s^-1 g^-1, concentration(UDPglucuronate) 2.5e-05 to 0.02 M, concentration(Scopoletin) 0.004 M, Km(UDPglucuronate) 0.00021 ± 2e-05 M, concentration(unknown compound) 0.036 to 1 mg/ml
Homo sapiens: glucuronosyltransferase (EC 2.4.1.17), UGT1A6 (P19224). Source: The human UDP-glucuronosyltransferase: identification of key residues within the nucleotide-sugar binding site (PMID 17578897).
  Scopoletin + UDPglucuronate => Scopoletin O-glucuronide + UDP; tissue liver; rate law Michaelis-Menten; recombinant; pH 7.4, 37 °C; Vmax 1.553e-07 ± 9.667e-09 mol s^-1 g^-1, concentration(unknown compound) 0.036 to 1 mg/ml, Km(Scopoletin) 0.00033 ± 2e-05 M, concentration(Scopoletin) 2.5e-05 to 0.004 M, concentration(UDPglucuronate) 0.02 M
  Scopoletin + UDPglucuronate => Scopoletin O-glucuronide + UDP; tissue liver
  UDPglucuronate + Scopoletin => Scopoletin O-glucuronide + UDP; tissue liver
  Scopoletin + UDPglucuronate => UDP + Scopoletin O-glucuronide; tissue liver; rate law Michaelis-Menten; recombinant; pH 7.4, 37 °C; Km(UDPglucuronate) 0.00029 ± 1e-05 M, Vmax 1.363e-07 ± 8.167e-09 mol s^-1 g^-1, concentration(unknown compound) 0.036 to 1 mg/ml, concentration(UDPglucuronate) 2.5e-05 to 0.02 M, concentration(Scopoletin) 0.002 M
  Scopoletin + UDPglucuronate => UDP + Scopoletin O-glucuronide; tissue liver
  Scopoletin + UDPglucuronate => UDP + Scopoletin O-glucuronide; tissue liver; rate law Sequential ordered Bi Bi; recombinant; pH 7.4, 37 °C; concentration(unknown compound) 0.036 to 1 mg/ml, concentration(UDPglucuronate) 2.5e-05 to 0.02 M, Kd(UDPglucuronate) 0.00037 ± 6e-05 M, Vmax 1.7e-07 ± 1.05e-08 mol s^-1 g^-1, Km(Scopoletin) 0.00028 ± 2e-05 M, concentration(Scopoletin) 2.5e-05 to 0.004 M, Km(UDPglucuronate) 0.00018 ± 1e-05 M